(R)-pantothenate biosynthesis in Nocardia farcinica (strain IFM 10152)

Class: Cofactor biosynthesis

Sub-pathway: (R)-pantoate from 3-methyl-2-oxobutanoate
Step 1 of 2: 3-methyl-2-oxobutanoate hydroxymethyltransferase, gene panB (NFA_16500), UniProt Q5YZ95, EC 2.1.2.11
  (6R)-5,10-methylene-5,6,7,8-tetrahydrofolate + 3-methyl-2-oxobutanoate + H2O = 2-dehydropantoate + (6S)-5,6,7,8-tetrahydrofolate [RHEA:11824]
  Cofactors: Mg(2+)
  Location: Cytoplasm
  Function: Catalyzes the reversible reaction in which hydroxymethyl group from 5,10-methylenetetrahydrofolate is transferred onto alpha-ketoisovalerate to form ketopantoate.
  Evidence for the pathway: by sequence model

Sub-pathway: beta-alanine from L-aspartate
Step 1 of 1: Aspartate 1-decarboxylase, gene panD (NFA_4070), UniProt Q5Z2U2, EC 4.1.1.11
  L-aspartate + H(+) = beta-alanine + CO2 [RHEA:19497]
  Cofactors: pyruvate
  Location: Cytoplasm
  Evidence for the pathway: by sequence model

Sub-pathway: (R)-pantothenate from (R)-pantoate and beta-alanine
Step 1 of 1: Pantothenate synthetase, gene panC (NFA_4060), UniProt Q5Z2U3, EC 6.3.2.1
  (R)-pantoate + beta-alanine + ATP = (R)-pantothenate + AMP + diphosphate + H(+) [RHEA:10912]
  Location: Cytoplasm
  Evidence for the pathway: by sequence model
